Retinal rod rhodopsin-sensitive cGMP 3',5'-cyclic phosphodiesterase subunit gamma (gene PDE6G, UniProt P04972, BMDBP00435)

Organism: Bos taurus
Type: enzyme
General function: Involved in 3',5'-cyclic-nucleotide phosphodiesterase a
Specific function: Participates in processes of transmission and amplification of the visual signal. cGMP-PDEs are the effector molecules in G-protein-mediated phototransduction in vertebrate rods and cones.

Associated metabolites:
Cyclic GMP; Guanosine monophosphate